MNXR121189: reaction in the MetaNetX namespace

Reaction: 5 diphosphate (MNXM11) + L-4-hydroxyphenylglycine-L-arginyl-D-4-hydroxyphenylglycine-L-seryl-L 4-hydroxyphenylglycine (MNXM164860) + 5 H(+) (MNXM1) + 5 AMP (MNXM728294) = 3 L-4-hydroxyphenylglycine (MNXM12045) + 5 ATP (MNXM3) + L-serine (MNXM737787) + L-arginine (MNXM739527) + H2O (WATER)
Mass and charge balanced.
EC numbers: 6.3.2

The same reaction in each source database:
- MetaCyc RXN-17831: 3 L-(4-hydroxyphenyl)glycine + L-arginine + L-serine + 5 ATP + H2O => L-4-hydroxyphenylglycine-L-arginyl-D-4-hydroxyphenylglycine-L-seryl-L 4-hydroxyphenylglycine + 5 AMP + 5 diphosphate + 5 H+
- ModelSEED rxn48266: H2O + 5 ATP + L-Arginine + L-Serine + 3 L-4-Hydroxyphenylglycine = 5 PPi + 5 AMP + 10 H+ + L-4-hydroxyphenylglycine-L-arginyl-D-4-hydroxyphenylglycine-L-seryl-L 4-hydroxyphenylglycine
